SLC9A3 (Homo sapiens): relations recorded in Comparative Toxicogenomics Database
This database curates links between chemicals and genes. Its gene-to-gene pairs are inferred by rule, often only because both genes are linked to the same chemical, so the cited papers may not show a direct effect.

SLC9A3 changes the state of CASP3 [PMID 21191669, 33516933]; FGF2 [PMID 21191669, 26800359]; SV2C [PMID 21191669, 30016653].
SLC9A3 is affected by 4,4'-sulfonyldiphenol [PMID 31601247]; 5-aza-2'-deoxycytidine [PMID 21856257]; 5-fluorouracil [PMID 34151400]; Arsenic [PMID 25304211]; BKM120 [PMID 36139627]; Resveratrol [PMID 21191669, 23557933]; acrylamide [PMID 28959563, 32763439]; benzo[a]pyrene [PMID 27901495, 30157460]; benzo[a]pyrene diol epoxide I [PMID 20382639]; benzo[e]pyrene [PMID 30157460]; bisphenol A [PMID 31601247]; cisplatin [PMID 27392435]; dexamethasone [PMID 16564041, 18400872]; folic acid [PMID 21867686]; fulvestrant [PMID 31601247]; methapyrilene [PMID 30157460]; sotorasib [PMID 36139627]; trametinib [PMID 36139627]; valproic acid [PMID 19101580, 29154799].